# yshB

Organism: Bacillus subtilis 168
Source: DBTBS 4.1

Genes
Genes Synonyms Direction Genome position Function COG ID
yshB
- 2925100..2925633 COG1286R

Operon evidence: Genome analysis
Reference: Wipat A, et al. (1996)

Promoters

No Data

Terminator

Terminator sequence Absolute position Position from stop codon Free energy [kcal/mol] Downstream of
AAAAACTTCTCTTGTCCGGAGAAGTTTTTTTCAAGTATG
     >>>>>>>     <<<<<<<
2925076..2925094
6..24
-10.3
yshB
